Reaction: NADP+ + CO2 + D-Glycerate <-> H+ + NADPH + 2-Hydroxy-3-oxosuccinate (SABIO-RK)